Measured equilibrium constants and enthalpies of enzyme-catalysed reactions
L-aspartate-4-semialdehyde(aq) + NADP(aq) + orthophosphate(aq) =  L-4-aspartyl phosphate(aq) + NADPH(aq)
  Black S.; Methods Enzymol.; 5 820 (1962) Method: spectrophotometry. Buffer: Tris (0.1 mol dm-3) + HCl.
  - K' 33, T 298.15 K, pH 8, rating D
L-aspartate 4-semialdehyde(aq) + NADP(aq) + orthophosphate(aq) = L-4-aspartyl phosphate(aq) + NADPH(aq)
  Black S.; Wright N.G.; J. Biol. Chem.; 213 39 (1955). Method: enzymatic assay. Buffer: sodium borate (0.1 mol dm-3) and imidazole chloride (0.1 mol dm-3).
  - K' 200, T 298.15 K, pH 5.7, rating B
  - K' 7.4, T 298.15 K, pH 4.4, rating B

Thermodynamics of the reactions of aspartate-semialdehyde dehydrogenase (EC 1.2.1.11), NIST TECRDB.